Reaction: ATP + H2O + L-Aspartate + L-Glutamine <-> L-Asparagine + L-Glutamate + Diphosphate + AMP (SABIO-RK)